Transcription factor: SIX2 (SIX homeobox 2)
Organism: Homo sapiens
Source: CollecTRI
Content: signed transcription factor to target gene interactions collected from curated and text-mined resources

Activated targets (1):
- GDNF (glial cell derived neurotrophic factor): ExTRI, NTNU curated; PMID 15327782

Targets with no sign in the literature, counted as activated by default (1):
- SIX2 (SIX homeobox 2): NTNU curated; PMID 15327782
